Organism: Homo sapiens
Source: UniProt tissue, tissue

Members (194):
1. ABCA13, ABCB10, ABCB9, ABHD11, ADAP2, ADCY6, ADGRE5, AFAP1L2, AGTRAP, ALKAL1, ARAP1, ARAP2, ARRDC3, ASPN, ATP2C2, C16orf74, C1D, CA11, CAMKK2, CBY1, CCL28, CCNI, CCR10, CD164, CHST12, CHST14, CHST7, CLUAP1, CNIH1, CNTN4, COMMD8, CRLF1, CSGALNACT1, CST5, CTNNBL1, DDX60, DELE1, DHRS3, DHRS7, DHX16, DLG5, DUOX1, DUOXA2, DUSP23, EAF2, ERC1, ERV3-1, ERVFRD-1, ERVS71-1, ERVW-1
2. F2RL3, FAM110A, FAM110B, FAM110C, FAM53B, FASTKD2, FASTKD3, FASTKD5, FBN3, FCGBP, FDCSP, FLG, FLG2, FLNB, FLNC, FZD9, GAL3ST3, GALNT6, GIMAP7, GPAT3, GPHB5, HEMGN, HID1, HSDL1, HSPB1, ICA1, IDO2, IL17RC, IL18RAP, INMT, ISLR, ITLN1, ITPA, KLK14, KLK6, KLK7, LAMP3, LGR4, LHPP, LINC-PINT, LIPG, LMOD1, LMX1B, LRRC1, LZTFL1, MET, MGST3, MIER1, MLH1, MLNR
3. MRAP, MTDH, MTUS1, MUC4, NAA15, NAV2, NEK8, NELFCD, NFATC2, NFIL3, NINJ2, NIPAL4, NKX2-1, NNT, NR4A1, NUPR1, OSBPL3, PAIP2, PCM1, PDE8B, PGAP3, PLD6, PLEKHA1, PRR7, PRRG2, PRUNE2, QRFP, QRFPR, RAPGEF3, RASAL1, RHPN2, RNF135, RNGTT, RPH3AL, RPS6KA2, RSPO1, RTN4RL2, RTP3, RXFP2, RXFP4, S100A8, S100A9, SCAMP5, SELENOW, SF1, SIGLEC12, SLC16A11, SLC17A9, SLC35F6, SLC41A1
4. SLC4A11, SLC4A2, SLC4A4, SLC4A8, SLIT2, SLIT3, SMAP1, SMARCD3, SORL1, SORT1, SOX13, SPAG16, SSTR5, SSX1, SSX2, STC1, SUSD2, TACC2, THADA, TINAGL1, TMEM184C, TMEM205, TMEM266, TMEM47, TMIGD2, TNFAIP8, TNFRSF11B, TNFSF11, TNFSF13, TNIP3, TNS3, TOPORS, TRERF1, TSHR, TTBK1, TULP3, TXNDC11, UBE2V1, UBL7, UNC45A, UXT, XG, XPO7, ZNF304

Category: Thyroid